Copper homeostasis protein cutC homolog (gene CUTC, UniProt Q9NTM9, HMDBP08245, locus 10q24.2)

Organism: Homo sapiens
General function: Involved in copper ion binding
Specific function: Involved in copper homeostasis
Domains: CutC (PF03932)

Associated metabolites:
Copper

Gene Ontology:
Function: copper ion binding; ion binding; transition metal ion binding; binding; metal ion binding; cation binding
Process: copper ion homeostasis; di-, tri-valent inorganic cation homeostasis; cation homeostasis; ion homeostasis; chemical homeostasis; homeostatic process; regulation of biological quality; biological regulation

References:
PMID 15489334, PMID 16959974, PMID 10810093